CCPG1 (Homo sapiens): relations recorded in Comparative Toxicogenomics Database
Gene-to-gene relations here were derived automatically, often by joining two papers through a shared chemical. They need not mean that one gene acts on the other.

CCPG1 is affected by Arsenic Trioxide [PMID 20471514]; CGP 52608 [PMID 28238834]; Copper [PMID 20971185, 24690739]; Enterolactone [PMID 19167446]; FR900359 [PMID 37730182]; FREE Fe [PMID 20368581]; Iron [PMID 20368581]; N(alpha)-methyl-L-tryptophan [PMID 31054353]; Resveratrol [PMID 23557933]; aflatoxin B1 [PMID 27153756]; all-trans-retinoic acid [PMID 21934132, 23724009]; ampicillin [PMID 21632981]; aristolochic acid A [PMID 33212167]; arsenite(3-) [PMID 22959463]; benzo[a]pyrene [PMID 22228805, 22316170, 26238291]; bicalutamide [PMID 15638997]; bisphenol A [PMID 25181051, 29275510, 30903817, 32387340]; bortezomib [PMID 20471514, 20977926]; butanal [PMID 26079696]; cadmium dichloride [PMID 12160620]; cisplatin [PMID 27392435]; copper(II) sulfate [PMID 19549813]; coumestrol [PMID 19167446]; curcumin [PMID 17198877]; cyclosporin A [PMID 20106945, 21632981, 27989131].
CCPG1 is affected by dicrotophos [PMID 28302478]; disulfiram [PMID 24690739]; ethyl methanesulfonate [PMID 23649840]; formaldehyde [PMID 23649840]; fulvestrant [PMID 31601247]; indometacin [PMID 17401462]; kojic acid [PMID 16595896]; lead(0) [PMID 28903495]; leflunomide [PMID 28988120]; methyl methanesulfonate [PMID 23649840]; methylmercury chloride [PMID 28001369]; nickel atom [PMID 25583101]; perfluorononanoic acid [PMID 32588087]; perfluorooctanoic acid [PMID 36326898]; phenethyl isothiocyanate [PMID 26678675]; potassium chromate [PMID 22714537]; quercetin [PMID 21632981]; silicon dioxide [PMID 19073995, 25351596, 25895662]; sodium arsenite [PMID 17879257, 34032870]; sulforaphane [PMID 26833863, 31838189]; sunitinib [PMID 31533062]; thapsigargin [PMID 22378314]; trichostatin A [PMID 24935251]; tunicamycin [PMID 22378314, 29453283]; urethane [PMID 28818685].
CCPG1 is affected by valproic acid [PMID 23179753, 24935251, 25979313, 27188386, 28001369, 29154799]; vorinostat [PMID 27188386].
CCPG1 is in a complex with RORA.